1-O-octadecyl-2-(9Z-octadecenoyl)-sn-glycero-3-phosphoethanolamine + 2 Fe(II)-[cytochrome b5] + O2 + 2 H(+) = 1-(1Z-octadecenyl)-2-(9Z-octadecenoyl)-sn-glycero-3-phosphoethanolamine + 2 Fe(III)-[cytochrome b5] + 2 H2O
Rhea reaction RHEA:61956

Left side:
- 1-O-octadecyl-2-(9Z-octadecenoyl)-sn-glycero-3-phosphoethanolamine [1-O-octadecyl-2-oleoyl-sn-glycero-3-phosphoethanolamine zwitterion]: CHEBI:145178; formula C41H82NO7P, charge 0; SMILES CCCCCCCC/C=C\CCCCCCCC(=O)O[C@H](COCCCCCCCCCCCCCCCCCC)COP(=O)([O-])OCC[NH3+]
- O2 [dioxygen]: CHEBI:15379; formula O2, charge 0; SMILES O=O
- 2 x Fe(II)-[cytochrome b5]: GENERIC:10438; reactive part Fe(2+) (CHEBI:29033)
- 2 x H(+) [hydron]: CHEBI:15378; formula H, charge 1; SMILES [H+]
Right side:
- 1-(1Z-octadecenyl)-2-(9Z-octadecenoyl)-sn-glycero-3-phosphoethanolamine [1-(1Z-octadecenyl)-2-(9Z-octadecenoyl)-sn-glycero-3-phosphoethanolamine zwitterion]: CHEBI:78340; formula C41H80NO7P, charge 0; SMILES CCCCCCCC/C=C\CCCCCCCC(=O)O[C@H](CO/C=C\CCCCCCCCCCCCCCCC)COP(=O)([O-])OCC[NH3+]
- 2 x Fe(III)-[cytochrome b5]: GENERIC:10439; reactive part Fe(3+) (CHEBI:29034)
- 2 x H2O [water]: CHEBI:15377; formula H2O, charge 0; SMILES O
Reaction SMILES (left to right): CCCCCCCC/C=C\CCCCCCCC(=O)O[C@H](COCCCCCCCCCCCCCCCCCC)COP(=O)([O-])OCC[NH3+].[Fe+2].[Fe+2].O=O.[H+].[H+]>>CCCCCCCC/C=C\CCCCCCCC(=O)O[C@H](CO/C=C\CCCCCCCCCCCCCCCC)COP(=O)([O-])OCC[NH3+].[Fe+3].[Fe+3].[H]O[H].[H]O[H]
Status: approved, chemically balanced.
Gene Ontology function: GO:0050207 plasmanylethanolamine desaturase activity
Specific form of: a 1-O-octadecyl-2-acyl-sn-glycero-3-phosphoethanolamine + 2 Fe(II)-[cytochrome b5] + O2 + 2 H(+) = a 1-O-(1Z-octadecenyl)-2-acyl-sn-glycero-3-phosphoethanolamine + 2 Fe(III)-[cytochrome b5] + 2 H2O (RHEA:61964)

Literature: PMID:31604315
